Organism: Vibrionales
Source: RegPrecise 3
Regulator type: Transcription factor
Regulation mode: activator (repressor)
Genomes: Vibrio vulnificus CMCP6 (4 genes); Vibrio cholerae O1 biovar eltor str. N16961 (3 genes); Vibrio fischeri ES114 (5 genes); Vibrio salmonicida LFI1238 (5 genes); Vibrio shilonii AK1 (6 genes); Vibrio splendidus LGP32 (7 genes)
Most common sites: CAGTGTCTAAATGACACTA, TTTTGTCATTTAGACACTA, AATTGTCATATTGACATTA, TAATGTCAATATGACAATT, TAGTGTCTAAATGACAAAA, TAGTGTCATTTAGACACTG

Regulated gene orthologs, most conserved first:
- norV (Anaerobic nitric oxide reductase flavorubredoxin): 5 of 6 genomes (VV21343, VF_1782, VSAL_I2199, VSAK1_23834, VS_II1439)
- norW (Nitric oxide reductase FlRd-NAD(+) reductase (EC 1.18.1.-)): 5 of 6 genomes (VV21344, VF_1781, VSAL_I2200, VSAK1_23839, VS_II1440)
- tehB (tellurite resistance protein B): 5 of 6 genomes (VV21345, VF_1779, VSAL_I2202, VSAK1_17902, VS_II0151)
- norR1 (anaerobic nitric oxide reductase transcription regulator, Fis family): 4 of 6 genomes (VV21342, VF_1783, VSAL_I2198, VSAK1_23829)
- norR2 (anaerobic nitric oxide reductase transcription regulator, Fis family): 3 of 6 genomes (VCA0182, VSAK1_23189, VS_II0563)
- fpr (Ferredoxin--NADP(+) reductase (EC 1.18.1.2)): 3 of 6 genomes (VF_1780, VSAL_I2201, VS_II0152)
- nnrS (heme and Cu protein, response to NO): 2 of 6 genomes (VC2330, VS_2426)
- hmp (Flavohemoprotein (Hemoglobin-like protein) (Flavohemoglobin) (Nitric oxide dioxygenase) (EC 1.14.12.17)): 2 of 6 genomes (VCA0183, VS_II0564)

Regulog: NorR - Vibrionales
Biological process: Nitrosative stress response
Effector: Nitric oxide
Regulator family: Fis
